# HNRNPA1 (heterogeneous nuclear ribonucleoprotein A1)

Organism: Homo sapiens
Source: OmniPath curated transcription factor targets

Targets, with the resources that list them (1):
- TRA2B (transformer 2 beta homolog): SIGNOR; PMID 31311954
